Organism: Thermomicrobium roseum (strain ATCC 27502 / DSM 5159 / P-2)

Sub-pathway: CoA from (R)-pantothenate
Step 1 of 5: Type III pantothenate kinase, gene coaX (trd_1062), UniProt B9L0J2, EC 2.7.1.33
  (R)-pantothenate + ATP = (R)-4'-phosphopantothenate + ADP + H(+) [RHEA:16373]
  Cofactors: NH4(+), K(+)
  Location: Cytoplasm
  Function: Catalyzes the phosphorylation of pantothenate (Pan), the first step in CoA biosynthesis.
  Evidence for the pathway: by sequence model
Step 4 of 5: Phosphopantetheine adenylyltransferase, gene coaD (trd_0097), UniProt B9L2B5, EC 2.7.7.3
  (R)-4'-phosphopantetheine + ATP + H(+) = 3'-dephospho-CoA + diphosphate [RHEA:19801]
  Cofactors: Mg(2+)
  Location: Cytoplasm
  Function: Reversibly transfers an adenylyl group from ATP to 4'-phosphopantetheine, yielding dephospho-CoA (dPCoA) and pyrophosphate.
  Evidence for the pathway: by sequence model

Pathway: coenzyme A biosynthesis (cofactor biosynthesis) in Thermomicrobium roseum (strain ATCC 27502 / DSM 5159 / P-2).
